Pathway figure: Ischemic stroke and intervention strategies based on the timeline of stroke progression: Review and prospects
Paper: Ischemic stroke and intervention strategies based on the timeline of stroke progression: Review and prospects. Anning Xu, et al. Acta Pharm Sin B. 2025 Sep;15(9). PMC12491693, F10
Candidate Homo sapiens genes, from OCR of the figure and alias matching: MIF, NLRP3, KEAP1, CUL3, NEDD4, PARP1, CAT

Caption: Major pathways associated with oxidative stress during AIS
